Organism: Streptococcus suis 05ZYH33
Source: CollecTF

Repressed targets (1):
- SSU05_1689: site TTATAATTATTATAA at NC_009442.1:1603951-1603965, EMSA, GFP Promoter Fusion, PSSM site search, qRT-PCR [RNA], PMID 22646062

Regulon: PerR regulon
Regulator gene: A4VT39
